Candidate Homo sapiens genes, from OCR of the figure and alias matching: CXCL12, CCL2, IDO1

Caption: The interaction among the bone, immune system, and cancer cells. Tumor cells secrete PTHrP, PGE2, and other substances, which promote the transformation of osteoblasts into osteoclast precursors through the RANKL pathway and then differentiate into osteoclasts, causing bone destruction. Tumors can induce the release of CCl2 from the osteoclast precursors through the PD-1 pathway, which again promotes the occurrence of RANKL-induced osteoclasts. Osteoclasts secrete IDO-1, IL-10, and other substances to induce immunosuppression. TGF-β released by the destruction of bone and IL-6 in the microenvironment also causes immunosuppression. T cells differentiate into Th17 and Treg instead of Th1, forming an immune-hostile (cold) tumor microenvironment. Th17 secretes IL-17 and IFN-γ to promote osteoclast differentiation, while Treg cells rely on the CTLA-4 pathway to inhibit the transformation of osteoclast precursors to osteoclasts. PTHrP: parathyroid hormone-related peptide; PGE2: prostaglandin E2; CCI2: chemokine (C-C motif) ligand 2; IDO-1: indoleamine 2,3-dioxygenase 1; IL: interleukin; TGF-β: transforming growth factor-β; IFN-γ: interferon-γ.
Paper: Immune Checkpoint Inhibitor Therapy for Bone Metastases: Specific Microenvironment and Current Situation. Chang Liu, et al. J Immunol Res. 2021;2021:8970173. PMC8645368, F2
Pathway figure: Immune Checkpoint Inhibitor Therapy for Bone Metastases: Specific Microenvironment and Current Situation
